pol II promoter:TFIID:TFIIA:TFIIB:Pol II:TFIIF com (pol II promoter:TFIID:TFIIA:TFIIB:Pol II:TFIIF complex [nucleoplasm])
Signalling relations curated in SPIKE. Organism: Homo sapiens.
Generated from Reactome pol_II_promoter_TFIID_TFIIA_TFIIB_Pol_II_TFIIF_complex__nucleoplasm_1

- Complex with members: pol II promoter:TFIID:TFIIA:TFIIB complex, RNA Polymerase II (unphosphorylated):TFIIF complex